MNXR185965: reaction in the MetaNetX namespace

Reaction: trans-4-coumaroylshikimate + Reduced flavin + O2 = 5-O-[(E)-caffeoyl]-shikimate + Flavin + H2O
Not balanced or not checked.

The same reaction in each source database:
- ModelSEED rxn44848: O2 + 4-Coumaroylshikimate + Reduced flavin = H2O + H+ + Flavin + caffeoylshikimate
